Complex: GLP2R-PIK3R1 complex
Species: Homo sapiens
Database: CORUM
Description: In mouse GLP2R binds to PI3K and activates PI3K-Akt-FoxO1 signaling in POMC neurons. GLP2 induces the formation of the GLP2R-PIK3R1 complex.
Synonyms: GLP2R-p85alpha complex
Functions: G protein-coupled receptor signaling pathway; glucose homeostasis; phosphatidylinositol 3-kinase/protein kinase B signal transduction; negative regulation of gluconeogenesis; negative regulation of gastric emptying
Cell line: HEK293 cells
Purification: coimmunoprecipitation
Reference: PMID 23823479

Subunits (2):
- GLP2R (glucagon like peptide 2 receptor): Glucagon-like peptide 2 receptor
- PIK3R1 (phosphoinositide-3-kinase regulatory subunit 1): Phosphatidylinositol 3-kinase regulatory subunit alpha
